A human disease entry

## Genes
* LAMP2 (lysosomal associated membrane protein 2)
* VMA21 (vacuolar ATPase assembly factor VMA21)

Name of this disease: Autophagic vacuolar myopathy
KEGG disease H01781
Category: Nervous system disease; Musculoskeletal disease

Autophagic vacuolar myopathies (AVM) are a group of disorders united by shared histopathological features on muscle biopsy that include the aberrant accumulation of autophagic vacuoles. They are characterized by autophagic vacuoles in which the vacuolar membranes have sarcolemmal features, and include four entities: Danon disease, X-linked myopathy with excessive autophagy (XMEA), infantile AVM, and adult onset AVM with multiorgan involvement. Danon disease has been shown to be associated with mutations in the LAMP2 gene located on the X chromosome. XMEA is characterized by weakness and wasting primarily of the proximal muscles of the lower extremities. Mutations in the VMA21 gene at Xq28 cause XMEA by reducing the activity of lysosomal hydrolases.

## Classification
* Human diseases in ICD-11 classification > 08 Diseases of the nervous system > Diseases of neuromuscular junction or muscle > Primary disorders of muscles > 8C72  Congenital myopathies

## Comment
* See also H00150 Danon disease.

## Cross-references
* ICD-11: 8C72.Y
* MeSH: D052120 C564093 C536522
* OMIM: 300257 310440 609500

## References
* Holton JL et al. Autophagic vacuolar myopathy in twin girls. Neuropathol Appl Neurobiol 32:253-9 (2006) doi:10.1111/j.1365-2990.2006.00691.x
* Dowling JJ et al. X-linked myopathy with excessive autophagy: a failure of self-eating. Acta Neuropathol 129:383-90 (2015) doi:10.1007/s00401-015-1393-4
* Munteanu I et al. Congenital autophagic vacuolar myopathy is allelic to X-linked myopathy with excessive autophagy. Neurology 84:1714-6 (2015) doi:10.1212/WNL.0000000000001499
